MNXR171345: reaction in the MetaNetX namespace

Reaction: H(+) + D-xylobionate = D-xylobiono-1,5-lactone + H2O
Mass and charge balanced.
Compounds:
- H(+) (MNXM1; mnx:PROTON), H, charge 1, SMILES [H+]
- D-xylobionate (MNXM747003; chebi:143166), C10H17O10, charge -1, SMILES O=C([O-])[C@H](O)[C@@H](O)[C@@H](CO)O[C@@H]1OC[C@@H](O)[C@H](O)[C@H]1O
- D-xylobiono-1,5-lactone (MNXM746996; chebi:143156), C10H16O9, charge 0, SMILES O=C1OC[C@@H](O[C@@H]2OC[C@@H](O)[C@H](O)[C@H]2O)[C@H](O)[C@H]1O
- H2O (WATER; mnx:WATER), H2O, charge 0, SMILES [H]O[H]

The same reaction in each source database:
- Rhea 59644: D-xylobiono-1,5-lactone + H2O = D-xylobionate + H(+)
